iND750: Methionine Metabolism
Organism: Saccharomyces cerevisiae S288C
16 reactions and 14 genes.

1. O succinylhomoserine lyase  elimination   reversible, EC 4.2.99.9, 2.5.1.48
   H2O + O-Succinyl-L-homoserine <-> 2-Oxobutanoate + H+ + Ammonium + Succinate  (cytosol)
   Genes: YML082W

2. Cystathione b lyase  peroxisomal, EC 4.4.1.8
   L-Cystathionine + H2O -> L-Homocysteine + Ammonium + Pyruvate  (peroxisome/glyoxysome)
   Genes: STR3

3. Homoserine O trans acetylase, EC 2.3.1.31
   Acetyl-CoA + L-Homoserine <-> O Acetyl L homoserine + Coenzyme A  (cytosol)
   Genes: MET2

4. O acetylhomoserine  thiol  lyase, EC 2.5.1.49
   O Acetyl L homoserine + Methanethiol -> Acetate + H+ + L-Methionine  (cytosol)
   Genes: MET17

5. Methionine adenosyltransferase, EC 2.5.1.6
   ATP + H2O + L-Methionine -> S-Adenosyl-L-methionine + Phosphate + Diphosphate  (cytosol)
   Genes: SAM1 or SAM2

6. Diphthine synthase, EC 2.1.1.98
   S-Adenosyl-L-methionine + 2 3 Carboxy 3 aminopropyl L histidine -> S-Adenosyl-L-homocysteine + 2 3 Carboxy 3 methylammonio propyl L histidine + H+  (cytosol)
   Genes: DPH5

7. Adenosylhomocysteinase, EC 3.3.1.1
   S-Adenosyl-L-homocysteine + H2O -> Adenosine + L-Homocysteine  (cytosol)
   Genes: SAH1

8. Methionine synthase, EC 2.1.1.13
   5-Methyltetrahydrofolate + L-Homocysteine -> L-Methionine + 5,6,7,8-Tetrahydrofolate  (cytosol)
   Genes: MET6

9. Methionyl-tRNA synthetase, EC 6.1.1.10
   ATP + L-Methionine + TRNA(Met) -> AMP + L-Methionyl-tRNA (Met) + Diphosphate  (cytosol)
   Genes: MES1

10. 5 methyltetrahydropteroyltriglutamate homocysteine S methyltransferase, EC 2.1.1.14
   L-Homocysteine + 5 Methyltetrahydropteroyltri L glutamate -> Tetrahydropteroyltri L glutamate + L-Methionine  (cytosol)
   Genes: MET6

11. O acetylhomoserine  thiol  lyase, EC 2.5.1.49
   O Acetyl L homoserine + Hydrogen sulfide -> Acetate + H+ + L-Homocysteine  (cytosol)
   Genes: MET17

12. Metb1 (rev), EC 2.5.1.48
   O Acetyl L homoserine + L-Cysteine -> Acetate + L-Cystathionine + H+  (cytosol)
   Genes: STR2

13. Cystathionine g lyase, EC 4.4.1.1
   L-Cystathionine + H2O -> 2-Oxobutanoate + L-Cysteine + Ammonium  (cytosol)
   Genes: CYS3

14. O-succinylhomoserine lyase (L-cysteine), EC 2.5.1.48
   L-Cysteine + O-Succinyl-L-homoserine -> L-Cystathionine + H+ + Succinate  (cytosol)

15. Cystathionine b-lyase, EC 4.4.1.8
   L-Cystathionine + H2O -> L-Homocysteine + Ammonium + Pyruvate  (cytosol)
   Genes: IRC7

16. Methionyl tRNA synthetase  mitochondrial, EC 6.1.1.10
   ATP + L-Methionine + TRNA(Met) -> AMP + L-Methionyl-tRNA (Met) + Diphosphate  (mitochondria)
   Genes: MSM1